Organism: Homo sapiens
Source: DisGeNet, disease

Members (3):
1. ADD3, GAD1, KANK1

Category: Cerebral Palsy, Spastic Quadriplegic, 1